A drug

## Properties
  Formula: C20H24N2O2
  Exact mass: 324.1838
  Mol weight: 324.42
  Source: Cinchona, Cinchona calisaya, Cinchona succirubra, Cinchona calisaya

## Efficacy
  Antimalarial

## Metabolism
  Enzyme: CYP3A4
  Transporter: ABCB1

## Class
  Metabolizing enzyme substrate
  DG01633  CYP3A/CYP3A4 substrate
  DG02913  CYP3A4 substrate
  Transporter substrate
  DG01665  ABCB1 substrate

This drug is Quinine (BAN).
KEGG drug D08460

## Classification
  Anatomical Therapeutic Chemical (ATC) classification > P ANTIPARASITIC PRODUCTS, INSECTICIDES AND REPELLENTS > P01 ANTIPROTOZOALS > P01B ANTIMALARIALS > P01BC Methanolquinolines > P01BC01 Quinine
  Drug groups > Metabolizing enzyme substrate > DG01633  CYP3A/CYP3A4 substrate > DG02913  CYP3A4 substrate > DG01019  Quinine
  Drug groups > Transporter substrate > DG01665  ABCB1 substrate > DG01019  Quinine
  Antimicrobials > Antiparasitics > Antmalarials > Methanolquinoline
  Drug metabolizing enzymes and transporters [br08309.html] > Drug metabolizing enzymes
  Drug metabolizing enzymes and transporters [br08309.html] > Drug transporters

## Comment
  Methanolquinoline
  Same as: C06526
  ATC code: P01BC01
  Chemical structure group: DG01019
  Product (DG01019): D02262<US>

## Cross-references
  CAS: 130-95-0
  PubChem: 96025146
  ChEBI: 15854
  PDB-CCD: QI9[PDBj]
  LigandBox: D08460
  J-GLOBAL: J5.555G
